EC 3.1.1.3: triacylglycerol lipase (BRENDA) (part 1 of 23)
Reaction: triacylglycerol + H2O = diacylglycerol + a carboxylate
Class: Hydrolases > Acting on ester bonds > Carboxylic-ester hydrolases
Synonyms: More, TTL, TPL, lipase, lipase, triacylglycerol, triglyceride lipase, tributyrase, butyrinase, glycerol ester hydrolase, tributyrinase, tween hydrolase, steapsin, tiacetinase, tibutyrin esterase, Tweenase, amno N-AP, takedo 1969-4-9, meito MY 30, teenesterase, GA 56 (enzyme), triglyceride hydrolase, triolein hydrolase, lipazin, tween-hydrolyzing esterase, capalase L, cacordase, triglyceridase, triacylglycerol ester hydrolase, amano P, amano CE, amano AP, amano B, amano CES, meito Sangyo OF lipase, hepatic lipase, liver lipase, hepatic monoacylglycerol acyltransferase, heparin releasable hepatic lipase, salt-resistant post-heparin lipase, post-heparin plasma protamine-resistant lipase, PPL, glycerol-ester hydrolase, GEH, diacylglycerol lipase, LPL, cholesterol esterase, acid lipase, hormone-sensitive lipase, HSL, Sterol esterase, BAL, Bile-salt-stimulated lipase, BSSL, CALB, Carboxyl ester lipase, Cytotoxic T lymphocyte lipase, EDL, endothelial cell-derived lipase, endothelial-derived lipase, Gastric lipase, Lingual lipase, Pancreatic lipase, Pancreatic lysophospholipase, PGE, PL-RP2, Pregastric esterase, Pregastric lipase, Triacylglycerol lipase, CPL, PFL, acyltransferase, LipB, lipozyme IM, PML, HPL, HGL, CRL, lipase MY, SSL, SWL2, lipase 2, BTID, LipA, LIP, triacylglycerol hydrolase, TGH, lipase B26, PTL, pancreatic triglyceride lipase, alkaline lipase, PK-12CS lipase, tributyrin esterase, cutinase, L1 lipase, LIP2, HPLRP2, lipase homologous to DAD1, L1D1, TAG lipase, OBL1, extracellular lipase, Alip1p, pisi cutinase, Tgl4p, Tgl5p, TGL, surface-associated protein, Ssp, triacylglycerol acylhydrolase, SDL, scorpio digestive lipase, ROL32, ROL29, RDL, Lip1, BTL2 lipase, OPL, LipY, TG hydrolase, adipose triglyceride lipase, ATGL, endothelial lipase, pancreatic lipase-related protein 2, PLRP2, lipoprotein lipase, crab digestive lipase, CDL, lipase A, CalA, psychrophilic lipase, LipB68, mycelium-bound lipase, chicken pancreatic lipase, TG-lipase, scorpion digestive lipase, low-temperature-active lipase, h1Lip1, noninduced lipase, ROLw, LIP3, Candida rugosa lipase, lipase B, enantioselective lipase, Esf lipase, LipA1, GGL, SSF lipase, SmF lipase, YlLip2, enantiospecific lipase, extra-cellular metallolipase, mesophilic lipase, LipY7p, LipY8p, SXL, organic solvent-stable lipase, LST-03 lipase, Lip9, fast lipase, lipase I, lipase II, RAL, LipAB, type VII lipase, MBL, Lipozyme TL IM, BTL2, acidic lipase, SML, LipH, triacylglycerol acyl hydrolase, GZEL, PseA, SCO7513, MBP-lipase, lipase F-AP, lipase OF, lipase AYS, lipase G, lipase PS, lipase AK, lipase AS, lipase M, lipase F-AP15, Newlase F3G, lipase R, lipozyme RM-IM, novozym 435, LipMatCCR11 lipase, triacylglycerol lipase 4, Tgl4, TG lipase 4, GDSL lipase, NP1, nectar protein 1, putative lysophospholipase, CAL-A, CAL-B, Novozyme 435, Chirazyme L-5, SCO1725, Lip-1, Lip-2, pNPB hydrolase, TG lipase, desnutrin, phospholipase A2xi, hormone sensitive lipase, adipose TG lipase, adipocyte triglyceride lipase, LP326, FGL1, FGL2, FGL3, FGL4, FGL5, Lip5, triacylglycerolhydrolase, lipase AY, Novozyme CALB L, digestive lipase, CS-2 lipase, AFL1-1, SXL2, tll, LIP18, LIP8, LIP14, TALipC, TAGL, Ayr1p, TGl3p, mycelia harboring lipase, pancreatic triacylglycerol lipase, PNLIP, acylglycerol acylhydrolase, RBL, Pf2001DELTA60, Talaromyces thermophilus lipase
MetaCyc pathways: monoacylglycerol metabolism (yeast); propane degradation I; retinol biosynthesis; triacylglycerol degradation
KEGG pathways: Glycerolipid metabolism; Retinol metabolism
BRENDA pathways: lipid metabolism

Protein in Pseudomonas aeruginosa: studied in [Stuer 1986, Jไger 1995, Shabtai 1992, Jaeger 1992, Jaeger 1993, Gilbert 1992, Gilbert 1991, Jaeger 1991, Carballeira 2007, Fujii 2005, Saminathan 2008, Gaur 2008a, Gaur 2008b, Peng 2011]; strain KKA-5, strain MB5001 [Sharma 2001]; strain 10145, ATCC [Finkelstein 1970]; lip (P26876) [Nardini 2000, Cherukuvada 2005]; gene LIP [Wohlfarth 1988]; lip3 (Q9KJG6) (gene lip3) [Ogino 2004]; strains PAO and PAO25 ME3 [Duong 1994]; lip9 (A8QYB2) (LST-03 lipase; gene lip9) [Ogino 2007]; strain san-ai, isolated from putrid mineral cutting oil, with pH 10.0, as component of metalworking fluid for cooling and lubrication in industrial metalworking processes [Karadzic 2006]; two extracellular isozymes [Saeed 2005]; isolated from the soil [Singh 2007]; genes lipA and lipH [Hausmann 2008]
Reaction and mechanism in Pseudomonas aeruginosa: triacylglycerol + H2O = diacylglycerol + a carboxylate (the enzyme contains an active site serine residue) [Jaeger 1992]; triacylglycerol + H2O = diacylglycerol + a carboxylate (the catalytic triad is formed by Ser82, Asp229, and His251) [Jaeger 1993]; triacylglycerol + H2O = diacylglycerol + a carboxylate (the catalytic triad is formed by Ser82, Asp229, and His251, substrates bind first to Ser82, position of the oxyanion hole and the three pockets accomodating the sn-1, sn-2, and sn-3 fatty acid chains, reaction mechanism, tetrahedral intermediate during acylation step) [Nardini 2000]; triacylglycerol + H2O = diacylglycerol + a carboxylate (structure-function relationship) [Fujii 2005]
Natural substrates and products in Pseudomonas aeruginosa: the extracellular enzyme inhibits the chemotaxis and chemiluminescence of monocytes, but has little effect on neutrophils, in human peripheral blood contributing to pathogenesis, overview [Jaeger 1991]; triacylglycerol + H2O -> diacylglycerol + a carboxylate [Karadzic 2006, Gaur 2008a]; lipases catalyze the hydrolysis of neutral lipids in biological systems performing three reactions: hydrolysis of ester in aqueous solutions, esterification in organic solvents, and transesterification between ester and acyl group donor with a wide substrate specificiy, e.g. lipids, sugars, alcohols, acids, and esters [Saminathan 2008]
Substrates and products in Pseudomonas aeruginosa: 4-nitrophenyl palmitate + H2O -> 4-nitrophenol + palmitate [Stuer 1986, Jไger 1995, Jaeger 1992, Karadzic 2006, Saeed 2005, Singh 2007, Gaur 2008b]; trioleoylglycerol + H2O -> oleic acid + ? [Stuer 1986]; 1,2-dilauryl-rac-glycero-3-glutaric acid resorufinester + H2O -> ? [Jไger 1995]; substrate specificity of the extracellular enzyme, the enzyme shows high activity [Jไger 1995]; triolein + H2O -> diolein + oleate [Jไger 1995, Karadzic 2006]; 4-nitrophenyl laurate + H2O -> 4-nitrophenol + laurate (purified enzyme of strain F-111 shows preference for) [Sharma 2001]; 4-nitrophenyl myristate + H2O -> 4-nitrophenol + myristate (purified enzyme of strain F-111 shows preference for) [Sharma 2001]; castor oil + H2O -> ? [Sharma 2001]; tributyrin + H2O -> dibutyrin + butyrate [Sharma 2001, Finkelstein 1970, Ogino 2004, Duong 1994, Karadzic 2006]; 4-nitrophenyl laurate + H2O -> 4-nitrophenol + laurate (high activity in a water-restricted environment containing a water content of 0.5-1% w/w) [Shabtai 1992]; soybean oil + H2O -> ? (concentrated soybean oil, high activity in a water-restricted environment containing a water content of 0.5-1% w/w) [Shabtai 1992]; acylglycerol + H2O -> glycerol + a carboxylate [Finkelstein 1970]; diacylglycerol + H2O -> acylglycerol + a carboxylate [Finkelstein 1970]; the enzyme is unspecific, but prefers substrates with shorter side chains, exo-enzyme [Finkelstein 1970]; triacylglycerol + H2O -> diacylglycerol + a carboxylate [Finkelstein 1970, Nardini 2000]; triacetin + H2O -> diacetin + acetate [Jaeger 1993]; tripropionin + H2O -> dipropionin + propionate [Jaeger 1993]; the extracellular enzyme form is an exo-enzyme [Wohlfarth 1988]; trimyristin + H2O -> dimyristin + myristate [Wohlfarth 1988]; triolein + H2O -> diolein + oleate (olive oil with predominantly triolein, regiospecificity for the 1- and 3-oleoyl residues) [Gilbert 1992, Gilbert 1991]; the enzyme also shows 8fold lower esterase activity with 4-nitrophenyl acetate and Tween 80 as substrates [Gilbert 1991]; 2,3-dimercaptopropan-1-ol tributyrate + H2O -> ? [Ogino 2004]; 4-nitrophenyl 2-methyldecanoate + H2O -> ? (kinetic resolution of enantioselectivity, overview) [Carballeira 2007]; 4-nitrophenyl 4-cyclohexyl-2-methylbuta-2,3-dienoate + H2O -> ? (reaction via R-tetrahedral intermediate and S-tetrahedral intermediate, overview, the wild-type lipase and the mutant L162F show preference for the (+)-enantiomer, the mutant shows high enantioselectivity, kinetic resolution of enantioselectivity, overview) [Carballeira 2007]
Substrates and products in Pseudomonas aeruginosa: 2,3-dimercaptopropan-1-ol tributyrate + H2O -> ? (liberation of thiol groups by hydrolysis) [Ogino 2007]; methyl oleate + H2O -> methanol + oleate (acylglycerol lipase activity, EC 3.1.1.23) [Karadzic 2006]; triacylglycerol + H2O -> diacylglycerol + a carboxylate (the enzyme acts on triacylglycerols with medium fatty acid chain length, substrate specificity, overview) [Karadzic 2006]; tricaprin + H2O -> dicaprin + caprate (high activity) [Karadzic 2006]; tricaproin + H2O -> dicaproin + caproate (high activity) [Karadzic 2006]; tricaprylin + H2O -> dicaprylin + caprylate (best substrate) [Karadzic 2006]; double-lid structure movements are involved in the enzyme function, Phe214 and Ala217 play important roles in lid movement, lid closure is driven by hydrophobic interactions, overview [Cherukuvada 2005]; trans-3-(4-methoxyphenyl) glycidic acid methyl ester + H2O -> ? (i.e. (+-)-methyl trans-3(4-methoxyphenyl) glycidate, the substrate is a key intermediate in the synthesis of cardiovascular drug, diltiazem) [Singh 2007]; oleoyl 2-naphthyl ester + H2O -> oleic acid + 2-naphthol [Fujii 2005]; oleoyl 2-naphthylamide + H2O -> oleic acid + 2-naphthylamine [Fujii 2005]; 4-nitrophenyl palmitate + H2O -> palmitate + 4-nitrophenol (the immobilized enzyme PAL PCMC works as better catalyst for hydrolysis of pNPP in n-heptane medium) [Gaur 2008a]; butyl butyrate + H2O -> butane + butyrate [Gaur 2008a]; ethyl butyrate + H2O -> ethane + butyrate [Gaur 2008a]; 2-methyldecanoic acid 4-nitrophenyl ester + H2O -> (S)-2-methyldecanoate + 4-nitrophenol + (R)-2-methyldecanoic acid 4-nitrophenyl ester (model substrate, enantioselectivity in the asymmetric hydrolysis with preference for the S-enantiomer) [Hausmann 2008]; 3 triolein + 3 H2O -> 1,3-diolein + 1,2-diolein + 2,3-diolein + 3 oleate (product: shows random positional specificity for triolein hydrolysis) [Gaur 2008b]; 4-nitrophenyl acetate + H2O -> 4-nitrophenol + acetate [Gaur 2008b]; 4-nitrophenyl butyrate + H2O -> 4-nitrophenol + butyrate [Gaur 2008b]; 4-nitrophenyl caprate + H2O -> 4-nitrophenol + caprate [Gaur 2008b]; 4-nitrophenyl myristate + H2O -> 4-nitrophenol + myristate [Gaur 2008b]; 4-nitrophenyl stearate + H2O -> 4-nitrophenol + stearate [Gaur 2008b]
Metals and ions in Pseudomonas aeruginosa: CaCl2 (1.24fold stimulation at 1 mM) [Sharma 2001]; taurocholic acid (1.6fold stimulation at 200 mM) [Sharma 2001]; Ca2+ [Jaeger 1993]; Ca2+ (stabilizes the loop containing the catalytic His251 residue, binding site structure) [Nardini 2000]; Ca2+ (increases the thermostability and activity of both extracellular isozymes) [Saeed 2005]; Mg2+ (activates extracellular isozyme 2 slightly) [Saeed 2005]; the extracellular isozymes are not affected by SDS [Saeed 2005]; Na+ (activates extracellular isozyme1 slightly) [Saeed 2005]; Zn2+ (activates extracellular isozyme 1 slightly, inhibits extracellular isozyme 2) [Saeed 2005]
Activators (+) in Pseudomonas aeruginosa: castor oil (at 2% as carbon source, enhances the enzyme production in vivo, pH 6.9) [Sharma 2001]; Triton X-100 (activation, strain F-111) [Sharma 2001]; Tween 80 (activation, strain F-111) [Sharma 2001]; Dimethyl formamide (concentrated solution increases the enzyme activity 2fold, maximal activity at a water content of 0.5-1% w/w) [Shabtai 1992]; dimethyl sulfoxide (concentrated solution increases the enzyme activity 5fold, maximal activity at a water content of 0.5-1% w/w) [Shabtai 1992]; alcohols and glycols up to 20% activate the enzyme, high concentrations inhibit, the extracellular enzyme is induced by triolein, soybean oil, Tween 20, Tween 80, and especially by free fatty acids, e.g. oleic acid or lauric acid more than 25fold [Shabtai 1992]; the enzyme is induced by a wide range of fatty acid esters including Spans, and Tweens [Gilbert 1992]; chloroform (at 25% v/v, 30°C, 130% activity after 24 h, 140% after 48 h) [Karadzic 2006]; dimethylformamide (at 25% v/v, 30°C, 120% activity after 24 h, 110% after 48 h) [Karadzic 2006]; DTT (20% activation at 5 mM) [Karadzic 2006]; EDTA (30% activation at 5 mM) [Karadzic 2006]; iodoacetic acid (10% activation at 5 mM) [Karadzic 2006]; sodium deoxycholate (300% activation at 5 mM) [Karadzic 2006]; Triton X-100 (300% activation at 5 mM) [Karadzic 2006]; Tween 80 (200% activation at 5 mM) [Karadzic 2006]; DMSO (activates both extracellular isozymes 1.73fold) [Saeed 2005]; the enzyme is not affected by EDTA and Tween 80 [Singh 2007]; Fe3+ (132% relative activity after 30 min at 1 mM) [Gaur 2008b]; glutathione (112% relative activity after 30 min at 1 mM) [Gaur 2008b]
Inhibitors (-) in Pseudomonas aeruginosa: Cd2+ (strain KKA-5, slight inhibition) [Sharma 2001]; Cu2+ (strain KKA-5, slight inhibition) [Sharma 2001]; Fe2+ (strain KKA-5, strong inhibition) [Sharma 2001]; Fe3+ (strain KKA-5, strong inhibition) [Sharma 2001]; Hg2+ (strain KKA-5, strong inhibition) [Sharma 2001]; Mn2+ (strain KKA-5, slight inhibition) [Sharma 2001]; strain KKA-5, no inhibition by Ca2+ and Mg2+ [Sharma 2001]; SDS (strain F-111) [Sharma 2001]; Zn2+ (strain KKA-5, strong inhibition, strain MB5001: 94% inhibition at 1 mM) [Sharma 2001]; acetonitrile [Shabtai 1992]; alcohols and glycols up to 20% activates the enzyme, high concentrations inhibit [Shabtai 1992]; diethyl 4-nitrophenyl phosphate (rapid and complete inhibition) [Jaeger 1992]; Ca2+ (50% inhibition at 2.5 mM) [Finkelstein 1970]; EDTA (60% inhibition at 1 mM, completely reversible by 5 mM MgSO4) [Finkelstein 1970]; eserine (27% inhibition at 5 mM) [Finkelstein 1970]; no inhibition of extracellular enzyme by 1 M NaCl, 0.1 mg/ml heparin, and SH-reagents 4-hydroymercuribenzoate, 2-mercaptoethanol, iodoacetate, sodium diphosphate, and NaF [Finkelstein 1970]; protamine (50% inhibition at 2 mg/ml) [Finkelstein 1970]; sodium taurocholate (67% inhibition at 5 mM) [Finkelstein 1970]; Rc-(Rp,Sp)-1,2-dioctylcarbamoyl-glycero-3-O-(4-nitrophenyl) octylphosphonate (binding site structure, binding arrests the enzyme in the open conformation) [Nardini 2000]; the enzyme is repressed by long-chain fatty acids including oleic acid [Gilbert 1992]; 3,4-dichloroisocoumarin (weak inhibition) [Gilbert 1991]; no inhibition by EDTA at 1 mM [Gilbert 1991]; Ca2+ (50% inhibition at 5 mM) [Karadzic 2006]; Cu2+ (92% inhibition at 5 mM) [Karadzic 2006]; diisopropyl fluorophosphate (30% inhibition at 5 mM, 60% inhibition at 25 mM) [Karadzic 2006]; Hg2+ (94% inhibition at 5 mM) [Karadzic 2006]; Mg2+ (32% inhibition at 5 mM) [Karadzic 2006]; Mn2+ (47% inhibition at 5 mM) [Karadzic 2006]; no inhibition by EDTA, DTT, iodoacetic acid, and o-phenanthroline [Karadzic 2006]; PMSF (19% inhibition at 5 mM) [Karadzic 2006]; SDS (93% inhibition at 5 mM) [Karadzic 2006]; Zn2+ (85% inhibition at 5 mM) [Karadzic 2006]; EDTA (no inhibition of extracellular isozyme 1 by EDTA up to 10 mM, but 80% inhibition of extracellular isozyme 2 by 10 mM EDTA) [Saeed 2005]; PMSF (inhibition of both extracellular isozymes) [Saeed 2005]; Zn2+ (activates extracellular isozyme 1 slightly, inhibits extracellular isozyme 2) [Saeed 2005]; DTT [Singh 2007]; the enzyme is not affected by EDTA and Tween 80 [Singh 2007]
Inhibitors (-) in Pseudomonas aeruginosa: SDS [Singh 2007]; Triton X-100 [Singh 2007]; 2-mercaptoethanol (reduces the enzyme activity to 48% after 1 h) [Gaur 2008b]; cetyltrimethylammonium bromide (45% residual activity after 5 h at 25% (v/v)) [Gaur 2008b]; CHAPS (86% residual activity after 5 h at 25% (v/v)) [Gaur 2008b]; Cu2+ (70% residual activity after 30 min at 8 mM) [Gaur 2008b]; diisopropylfluorophosphate (82% residual activity after 30 min at 8 mM) [Gaur 2008b]; hydrogen peroxide (62% residual activity after 5 h at 25% (v/v)) [Gaur 2008b]; the enzyme activity is not affected significantly by Hg2+, Ca2+, Mg2+, Fe3+, EDTA and phenylmethylsulfonyl fluoride (1 mM each) [Gaur 2008b]; p-chloromercuric benzoate (20% residual activity after 30 min at 8 mM) [Gaur 2008b]; sodium deoxycholate (90% residual activity after 5 h at 25% (v/v)) [Gaur 2008b]; sodium hypochlorite (85% residual activity after 5 h at 25% (v/v)) [Gaur 2008b]; Tween 20 (74% residual activity after 5 h at 25% (v/v)) [Gaur 2008b]; Zn2+ (51% residual activity after 30 min at 1 mM) [Gaur 2008b]
KM in Pseudomonas aeruginosa: 50 mM for 4-nitrophenyl palmitate (pH 8.0, 30°C) [Singh 2007]; 589 mM for 4-nitrophenyl palmitate (free enzyme) [Gaur 2008a]; 679.8 mM for 4-nitrophenyl palmitate (immobilied enzyme) [Gaur 2008a]; 70.4 mM for 4-nitrophenyl palmitate (in 0.1 M Tris-HCl buffer (pH 8.0), at 40°C) [Gaur 2008b]
kcat in Pseudomonas aeruginosa: 3000 s-1 for triolein [Gilbert 1991]
Specific activity in Pseudomonas aeruginosa: 22.22 µmol/min/mg (purified enzyme) [Shabtai 1992]; activities of the extra- and the intracellular enzyme forms in strains PAO25 and PAO25 ME3 [Duong 1994]; 0.00006 µmol/min/mg (purified enzyme, 95% acetone, 30°C) [Karadzic 2006]; 0.00012 µmol/min/mg (purified enzyme, 95% ethyl-methyl-ketone, 30°C) [Karadzic 2006]; 0.00013 µmol/min/mg (purified enzyme, 95% n-hexane, 30°C) [Karadzic 2006]; 0.0052 µmol/min/mg (purified enzyme, 95% ethanol, 30°C) [Karadzic 2006]; 0.231 µmol/min/mg (purified enzyme, 95% methanol, 30°C) [Karadzic 2006]; 473 µmol/min/mg (purified enzyme, buffer) [Karadzic 2006]; 165.5 µmol/min/mg (purified extracellular isozyme 1) [Saeed 2005]; 384 µmol/min/mg (purified extracellular isozyme 2) [Saeed 2005]; 19280 µmol/min/mg (purified enzyme) [Singh 2007]; activity of mutant enzymes, overview [Fujii 2005]; 16.6 µmol/min/mg (crude filtrate, in Tris-HCl, buffer (0.1 M, pH 8.0)) [Gaur 2008b]; 143.3 µmol/min/mg (after 8.6fold purification, in Tris-HCl, buffer (0.1 M, pH 8.0)) [Gaur 2008b]
Localisation in Pseudomonas aeruginosa: extracellular [Stuer 1986, Jไger 1995, Gilbert 1992, Gilbert 1991, Jaeger 1991, Singh 2007]; extracellular (strain KKA-5, strain MB5001, strain IGB83) [Sharma 2001]; extracellular (secretion of the enzyme to culture medium) [Shabtai 1992]; extracellular (the enzyme is secreted) [Jaeger 1992, Jaeger 1993]; extracellular (the extracellular enzyme form is secreted to the culture medium) [Finkelstein 1970, Wohlfarth 1988]; intracellular (second, minor enzyme form) [Finkelstein 1970]; intracellular (second enzyme form) [Wohlfarth 1988]; extracellular (the extracellular enzyme contains an N-terminal secretion signal sequence, mechanism) [Duong 1994]; intracellular [Duong 1994]; extracellular (LST-03 lipase is secreted) [Ogino 2007]; extracellular (the enzyme is secreted to the culture medium) [Karadzic 2006]; extracellular (two isozymes) [Saeed 2005]; extracellular (the lipase is secreted from strain MTCC-2297) [Saminathan 2008]; extracellular (the enzyme is secreted, the formation of one disulfide bond between residues C183 and C235 is essential for secretion of lipase, and residues D20 and T180 also affect secretion of lipase, overview) [Hausmann 2008]
Source tissue in Pseudomonas aeruginosa: culture medium (the enzyme is excreted during the late logarythmic growth phase) [Stuer 1986]; medium conditions for the cell culture [Sharma 2001]; culture conditions evaluation, overview [Shabtai 1992]; extracellular enzyme expression during growth phases, profile [Finkelstein 1970]; culture conditions evaluation, batch, fed-batch, and continous cultures, growth on olive oil, Tween 20, or Tween 80, optimal growth on Tween 80 occurs at pH 6.5 and 35.5°C with a dilution rate of 0.04 per hour, overview [Gilbert 1992]
Post-translational modification in Pseudomonas aeruginosa: proteolytic modification (protease V8 cleaves between surface residues Asp38 and Glu46) [Jaeger 1993]
Variants in Pseudomonas aeruginosa: phenotyping of extracellular enzyme mutant strains [Wohlfarth 1988]; D20N/S53P/S155M/L162G/T180I/T234S (site-directed mutagenesis, the mutant shows reduced enantioselectivity compared to the wild-type enzyme with substrates 4-nitrophenyl 4-cyclohexyl-2-methylbuta-2,3-dienoate and 4-nitrophenyl 2-methyldecanoate) [Carballeira 2007]; L159W/L162T (site-directed mutagenesis, the mutant shows higher enantioselectivity as the wild-type enzyme with substrates 4-nitrophenyl 4-cyclohexyl-2-methylbuta-2,3-dienoate and 4-nitrophenyl 2-methyldecanoate) [Carballeira 2007]; L162A (site-directed mutagenesis, the mutant shows higher enantioselectivity as the wild-type enzyme with substrates 4-nitrophenyl 4-cyclohexyl-2-methylbuta-2,3-dienoate and 4-nitrophenyl 2-methyldecanoate) [Carballeira 2007]; L162D (site-directed mutagenesis, the mutant shows higher enantioselectivity as the wild-type enzyme with substrates 4-nitrophenyl 4-cyclohexyl-2-methylbuta-2,3-dienoate and 4-nitrophenyl 2-methyldecanoate) [Carballeira 2007]; L162F (site-directed mutagenesis, a highly enantioselective mutant, use in combinatorial active site saturation test for kinetic resolution of an axially chiral allene, 4-nitrophenyl 4-cyclohexyl-2-methylbuta-2,3-dienoate, the high enantioselectivity of the mutant is rationalized by PIPI stacking) [Carballeira 2007]; L162G (site-directed mutagenesis, the mutant shows reduced enantioselectivity compared to the wild-type enzyme with substrates 4-nitrophenyl 4-cyclohexyl-2-methylbuta-2,3-dienoate and 4-nitrophenyl 2-methyldecanoate) [Carballeira 2007]; L162G/L159V (site-directed mutagenesis, the mutant shows reduced enantioselectivity compared to the wild-type enzyme with substrates 4-nitrophenyl 4-cyclohexyl-2-methylbuta-2,3-dienoate and 4-nitrophenyl 2-methyldecanoate) [Carballeira 2007]; L162G/L159Y (site-directed mutagenesis, the mutant shows reduced enantioselectivity compared to the wild-type enzyme with substrates 4-nitrophenyl 4-cyclohexyl-2-methylbuta-2,3-dienoate and 4-nitrophenyl 2-methyldecanoate) [Carballeira 2007]; L162I (site-directed mutagenesis, the mutant shows higher enantioselectivity as the wild-type enzyme with substrates 4-nitrophenyl 4-cyclohexyl-2-methylbuta-2,3-dienoate and 4-nitrophenyl 2-methyldecanoate) [Carballeira 2007]; L162T (site-directed mutagenesis, the mutant shows higher enantioselectivity as the wild-type enzyme with substrates 4-nitrophenyl 4-cyclohexyl-2-methylbuta-2,3-dienoate and 4-nitrophenyl 2-methyldecanoate) [Carballeira 2007]
Variants in Pseudomonas aeruginosa: L162V (site-directed mutagenesis, the mutant shows higher enantioselectivity as the wild-type enzyme with substrates 4-nitrophenyl 4-cyclohexyl-2-methylbuta-2,3-dienoate and 4-nitrophenyl 2-methyldecanoate) [Carballeira 2007]; L17F (site-directed mutagenesis, the mutant shows reduced enantioselectivity compared to the wild-type enzyme with substrates 4-nitrophenyl 4-cyclohexyl-2-methylbuta-2,3-dienoate and 4-nitrophenyl 2-methyldecanoate) [Carballeira 2007]; L231e/V232C (site-directed mutagenesis, the mutant shows reduced enantioselectivity compared to the wild-type enzyme with substrates 4-nitrophenyl 4-cyclohexyl-2-methylbuta-2,3-dienoate and 4-nitrophenyl 2-methyldecanoate) [Carballeira 2007]; M16A (site-directed mutagenesis, the mutant shows reduced enantioselectivity compared to the wild-type enzyme with substrates 4-nitrophenyl 4-cyclohexyl-2-methylbuta-2,3-dienoate and 4-nitrophenyl 2-methyldecanoate) [Carballeira 2007]; V232I (site-directed mutagenesis, the mutant shows reduced enantioselectivity compared to the wild-type enzyme with substrates 4-nitrophenyl 4-cyclohexyl-2-methylbuta-2,3-dienoate and 4-nitrophenyl 2-methyldecanoate) [Carballeira 2007]; V232I/M16L/A34T/P86L/D113G/S237T/T150A/S147N/V94A/T87S/L208H (site-directed mutagenesis, the mutant shows reduced enantioselectivity compared to the wild-type enzyme with substrates 4-nitrophenyl 4-cyclohexyl-2-methylbuta-2,3-dienoate and 4-nitrophenyl 2-methyldecanoate) [Carballeira 2007]; A217S (the mutant movement of the lids is very similar to that in the wild-type lipase) [Cherukuvada 2005]; A213D (random mutagenesis, the mutation occurs at the sites near the surface and remote from the catalytic triad, but close to the calcium binding site, and leads to increased amidase activity of the enzyme) [Fujii 2005]; A213D/F265L (random mutagenesis, the mutation occurs at the sites near the surface and remote from the catalytic triad, but close to the calcium binding site, and leads to increased amidase activity of the enzyme) [Fujii 2005]; F207S (random mutagenesis, the mutation occurs at the sites near the surface and remote from the catalytic triad, but close to the calcium binding site, and leads to increased amidase activity of the enzyme) [Fujii 2005]; F207S/A213D (random mutagenesis, the mutation occurs at the sites near the surface and remote from the catalytic triad, but close to the calcium binding site, and leads to increased amidase activity of the enzyme) [Fujii 2005]
Variants in Pseudomonas aeruginosa: F207S/A213D/F265L (random mutagenesis, the mutation occurs at the sites near the surface and remote from the catalytic triad, but close to the calcium binding site, and leads to increased amidase activity of the enzyme) [Fujii 2005]; F207S/F265L (random mutagenesis, the mutation occurs at the sites near the surface and remote from the catalytic triad, but close to the calcium binding site, and leads to increased amidase activity of the enzyme) [Fujii 2005]; F265L (random mutagenesis, the mutation occurs at the sites near the surface and remote from the catalytic triad, but close to the calcium binding site, and leads to increased amidase activity of the enzyme) [Fujii 2005]; P96H/F207S (random mutagenesis, double mutation plus an additional silent mutation, the mutation occurs at the sites near the surface and remote from the catalytic triad, but close to the calcium binding site, and leads to increased amidase activity of the enzyme) [Fujii 2005]; preparation of highly active lipase protein-coated microcrystals, PAL PCMC, by immobilization of protein onto K2SO4 as excipient solid support carrier and n-propanol as precipitating solvent, the Vmax, Km, and temperature optimum for PAL PCMC are increased compared to the soluble enzyme, PAL PCMC exhibits an 11.5fold increase in rate of hydrolysis with 4-nitrophenyl palmitate and 200fold with 1-phenylethanol compared to free enzyme, also the immobilized enzyme is thermally more stable with 4.65, 2.56, and 1.24fold improvement in half-lives at 45°C, 55°C, and 60°C compared to free PseA lipase, overview [Gaur 2008a]; construction of a truncated lipH gene in which a 5'-deletion of 60 nucleotides encoding a 20 amino acid membrane anchor domain is replaced by a His10-tag and cloned into pET19b, resulting in plasmid pEHTHis19 [Hausmann 2008]; S53P/L162G (optimizing enantioselectivity of LipA by comprehensive directed evolution approach) [Hausmann 2008]; T180I/T234S (identification of a mutant LipH 1H8 with increased (S)-enantioselectivity for model substrate 2-methyldecanoic acid 4-nitrophenyl ester compared to the wild-type enzyme, overview. The mutant shows low secretion efficiency, identification of two amino acid substitutions located on the protein surface, which significantly impair lipase secretion, the amino acid substitutions T180I and T234S of lipase variant 1H8 are located in close vicinity to these cysteines, suggesting that these substitutions may impair its ability to form disulfide bonds) [Hausmann 2008]
Subunits in Pseudomonas aeruginosa: x * 29000, SDS-PAGE [Stuer 1986, Jไger 1995, Jaeger 1993]; x * 29000, enzyme of strain MB5001, SDS-PAGE, x * 32000, enzyme from strain F-111, SDS-PAGE, x * 30000, enzyme of strain KKA-5, SDS-PAGE [Sharma 2001]; x * 40000, about, SDS-PAGE [Shabtai 1992]; the enzyme contains the conserved N-terminal consensus sequence KYP-IVL-VHG, sodium deoxycholate and cetyltrimethylammonium bromide shift the electrophoretic mobility of the enzyme in anodal or cathodal direction, respectively, amphiphilic enzyme [Jaeger 1992]; the enzyme contains a single disulfide bond formed by Cys183 and Cys235 hidden inside the enzyme molecule, three-dimensional structure determination, analysis, and modelling [Jaeger 1993]; the enzyme structure contains an unusual alpha/beta hydrolase fold lacking two beta-strands and one helix [Nardini 2000]; monomer (1 * 29000, SDS-PAGE) [Gilbert 1991]; oligomer (x * 29000, SDS-PAGE) [Jaeger 1991]; x * 54000, SDS-PAGE [Karadzic 2006]; x * 29000, crystal structure [Cherukuvada 2005]; the enzyme has a lid that stretched between residues 125 and 148, molecular dynamics simulations, using crystal structure with PDB ID 1EX9, for determination and anaylsis of the movement of the double-lid formed by this lid and a second lid, covering residues 210-222, hydrophobicity in lid movement, Phe214 and Ala217 play important roles in lid movement, lid closure is driven by hydrophobic interactions, Lid2 movement triggers movement of Lid1, overview [Cherukuvada 2005]; monomer (1 * 15500, extracellular isozyme 1, SDS-PAGE, 1 * 54970, extracellular isozyme 2, SDS-PAGE) [Saeed 2005]; oligomer (x * 59400, SDS-PAGE) [Singh 2007]; x * 35700, estimated from SDS-PAGE [Peng 2011]
Molecular weight in Pseudomonas aeruginosa: 29000 Da (x * 29000, SDS-PAGE) [Stuer 1986, Jไger 1995, Jaeger 1993, Jaeger 1991]; 29000 Da (x * 29000, enzyme of strain MB5001, SDS-PAGE, x * 32000, enzyme from strain F-111, SDS-PAGE, x * 30000, enzyme of strain KKA-5, SDS-PAGE) [Sharma 2001]; 30000 Da (x * 29000, enzyme of strain MB5001, SDS-PAGE, x * 32000, enzyme from strain F-111, SDS-PAGE, x * 30000, enzyme of strain KKA-5, SDS-PAGE) [Sharma 2001]; 32000 Da (x * 29000, enzyme of strain MB5001, SDS-PAGE, x * 32000, enzyme from strain F-111, SDS-PAGE, x * 30000, enzyme of strain KKA-5, SDS-PAGE) [Sharma 2001]; 40000 Da (x * 40000, about, SDS-PAGE) [Shabtai 1992]; the enzyme tends to form aggregates [Gilbert 1991]; 29000 Da (gel filtration) [Gilbert 1991]; 280000 Da (peak II, gel filtration) [Jaeger 1991]; 840000 Da (peak I, gel filtration) [Jaeger 1991]; 54000 Da (x * 54000, SDS-PAGE) [Karadzic 2006]; 29000 Da (x * 29000, crystal structure) [Cherukuvada 2005]; 15500 Da (1 * 15500, extracellular isozyme 1, SDS-PAGE, 1 * 54970, extracellular isozyme 2, SDS-PAGE) [Saeed 2005]; 54970 Da (1 * 15500, extracellular isozyme 1, SDS-PAGE, 1 * 54970, extracellular isozyme 2, SDS-PAGE) [Saeed 2005]; 59400 Da (x * 59400, SDS-PAGE) [Singh 2007]; 300000 Da (gel filtration) [Singh 2007]; 60000 Da (SDS-PAGE) [Gaur 2008b]; 35700 Da (x * 35700, estimated from SDS-PAGE) [Peng 2011]
pH optimum in Pseudomonas aeruginosa: 8 (strain MB5001) [Sharma 2001]; 8.5 (strain KKA-5) [Sharma 2001]; 7 [Shabtai 1992]; 6 (assay at) [Jaeger 1992]; 8.9 (extracellular enzyme) [Finkelstein 1970]; 8 (assay at) [Jaeger 1993, Ogino 2007, Singh 2007]; 6-7 [Ogino 2004]; 11 [Karadzic 2006]; 9 (extracellular isozyme 2) [Saeed 2005]; 10 (extracellular isozyme 1) [Saeed 2005]; 7 (assay at) [Fujii 2005]; 7.5 (assay at) [Saminathan 2008]; 8 [Gaur 2008a, Gaur 2008b]
pH range in Pseudomonas aeruginosa: 5-11 [Finkelstein 1970]; 4-8 [Ogino 2004]; 4-11.5 (activity range) [Karadzic 2006]; 6-10 [Saeed 2005]; 5.5-9 [Gaur 2008a]

References:
[Stuer 1986] Stuer, W.; Jaeger, K.E.; Winkler, U.K. Purification of extracellular lipase from Pseudomonas aeruginosa (1986), J. Bacteriol., 168, 1070-1074.
[Jไger 1995] Jไger, K.E.; Steinbuechel, A.; Jendrossek, D. Substrate specificities of bacterial polyhydroxyalkanoate depolymerases and lipases: bacterial lipases hydolyze poly(omega-hydroxyalkanoates) (1995), Appl. Environ. Microbiol., 61, 3113-3118.
[Sharma 2001] Sharma, R.; Chisti, Y.; Banerjee, U.C. Production, purification, characterization, and applications of lipases (2001), Biotechnol. Adv., 19, 627-662.
[Shabtai 1992] Shabtai, Y.; Daya-Mishne, N. Production, purification, and properties of a lipase from a bacterium (Pseudomonas aeruginosa YS-7) capable of growing in water-restricted environments (1992), Appl. Environ. Microbiol., 58, 174-180.
[Jaeger 1992] Jaeger, K.E.; Adrian, F.J.; Meyer, H.E.; Hancock, R.E.W.; Winkler, U.K. Extracellular lipase from Pseudomonas aeruginosa is an amphiphilic protein (1992), Biochim. Biophys. Acta, 1120, 315-321.
[Finkelstein 1970] Finkelstein, A.E.; Strawich, E.S.; Sonnino, S. Characterization and partial purification of a lipase from Pseudomonas aeruginosa (1970), Biochim. Biophys. Acta, 206, 380-391.
[Jaeger 1993] Jaeger, K.E.; Ransac, S.; Koch, H.B.; Ferrato, F.; Dijkstra, B.W. Topological characterization and modeling of the 3D structure of lipase from Pseudomonas aeruginosa (1993), FEBS Lett., 332, 143-149.
[Nardini 2000] Nardini, M.; Lang, D.A.; Liebeton, K.; Jaeger, K.E.; Dijkstra, B.W. Crystal structure of Pseudomonas aeruginosa lipase in the open conformation. The prototype for family 1.1 of bacterial lipases (2000), J. Biol. Chem., 275, 31219-31225.
[Wohlfarth 1988] Wohlfarth, S.; Winkler, U.K. Chromosomal mapping and cloning of the lipase gene of Pseudomonas aeruginosa (1988), J. Gen. Microbiol., 134, 433-440.
[Gilbert 1992] Gilbert, E.J.; Drozd, J.W.; Jones, C.W. Physiological regulation and optimization of lipase activity in Pseudomonas aeruginosa EF2 (1992), J. Gen. Microbiol., 137, 2215-2221.
[Gilbert 1991] Gilbert, E.J.; Cornish, A.; Jones, C.W. Purification and properties of extracellular lipase from Pseudomonas aeruginosa EF2 (1991), J. Gen. Microbiol., 137, 2223-2229.
[Jaeger 1991] Jaeger, K.E.; Kharazmi, A.; Hoiby, N. Extracellular lipase of Pseudomonas aeruginosa: biochemical characterization and effect on human neutrophil and monocyte function in vitro (1991), Microb. Pathog., 10, 173-182.
[Ogino 2004] Ogino, H.; Hiroshima, S.; Hirose, S.; Yasuda, M.; Ishimi, K.; Ishikawa, H. Cloning, expression and characterization of a lipase gene (lip3) from Pseudomonas aeruginosa LST-03 (2004), Mol. Genet. Genomics, 271, 189-196.
[Duong 1994] Duong, F.; Soscia, C.; Lazdunski, A.; Murgier, M. The Pseudomonas fluorescens lipase has a C-terminal secretion signal and is secreted by a three-component bacterial ABC-exporter system (1994), Mol. Microbiol., 11, 1117-1126.
[Carballeira 2007] Carballeira, J.D.; Krumlinde, P.; Bocola, M.; Vogel, A.; Reetz, M.T.; Baeckvall, J.E. Directed evolution and axial chirality: optimization of the enantioselectivity of Pseudomonas aeruginosa lipase towards the kinetic resolution of a racemic allene (2007), Chem. Commun. (Camb. ), 2007, 1913-1915.
[Ogino 2007] Ogino, H.; Katou, Y.; Akagi, R.; Mimitsuka, T.; Hiroshima, S.; Gemba, Y.; Doukyu, N.; Yasuda, M.; Ishimi, K.; Ishikawa, H. Cloning and expression of gene, and activation of an organic solvent-stable lipase from Pseudomonas aeruginosa LST-03 (2007), Extremophiles, 11, 809-817.
[Karadzic 2006] Karadzic, I.; Masui, A.; Zivkovic, L.I.; Fujiwara, N. Purification and characterization of an alkaline lipase from Pseudomonas aeruginosa isolated from putrid mineral cutting oil as component of metalworking fluid (2006), J. Biosci. Bioeng., 102, 82-89.
[Cherukuvada 2005] Cherukuvada, S.L.; Seshasayee, A.S.; Raghunathan, K.; Anishetty, S.; Pennathur, G. Evidence of a double-lid movement in Pseudomonas aeruginosa lipase: insights from molecular dynamics simulations (2005), PLoS Comput. Biol., 1, e28.
[Saeed 2005] Saeed, H.M.; Zaghloul, T.I.; Khalil, A.I.; Abdelbaeth, M.T. Purification and characterization of two extracellular lipases from Pseudomonas aeruginosa Ps-x (2005), Pol. J. Microbiol., 54, 233-240.
[Singh 2007] Singh, S.; Banerjee, U.C. Purification and characterization of trans-3-(4-methoxyphenyl) glycidic acid methyl ester hydrolyzing lipase from Pseudomonas aeruginosa (2007), Process Biochem., 42, 1063-1068.
[Fujii 2005] Fujii, R.; Nakagawa, Y.; Hiratake, J.; Sogabe, A.; Sakata, K. Directed evolution of Pseudomonas aeruginosa lipase for improved amide-hydrolyzing activity (2005), Protein Eng. Des. Sel., 18, 93-101.
[Saminathan 2008] Saminathan, M.; Muthukumaresan, K.T.; Rengarajan, S.; Muthukrishnan, N.; Gautam, P. Blue native electrophoresis study on lipases (2008), Anal. Biochem., 377, 270-271.
[Gaur 2008a] Gaur, R.; Gupta, G.N.; Vamsikrishnan, M.; Khare, S.K. Protein-coated microcrystals of Pseudomonas aeruginosa PseA lipase (2008), Appl. Biochem. Biotechnol., 151, 160-166.
[Hausmann 2008] Hausmann, S.; Wilhelm, S.; Jaeger, K.E.; Rosenau, F. Catalytic mechanism of C-di-GMP specific phosphodiesterase: a study of the EAL domain-containing RocR from Pseudomonas aeruginosa (2008), FEMS Microbiol. Lett., 282, 65-72.
[Gaur 2008b] Gaur, R.; Gupta, A.; Khare, S.K. Purification and characterization of lipase from solvent tolerant Pseudomonas aeruginosa PseA (2008), Proc. Biochem., 43, 1040-1046.
[Peng 2011] Peng, R.; Lin, J.; Wei, D. Co-expression of an organic solvent-tolerant lipase and its cognate foldase of Pseudomonas aeruginosa CS-2 and the application of the immobilized recombinant lipase (2011), Appl. Biochem. Biotechnol., 165, 926-937.